Kinetic measurements of one enzymatic reaction
Geobacillus stearothermophilus: alanine racemase (EC 5.1.1.1), alr (P10724). Source: Multiple hydrogen kinetic isotope effects for enzymes catalyzing exchange with solvent: application to alanine racemase (PMID 12718553).
  forward direction
  values for wildtype, pH 8.2, 25.0 °C: kcat/Km(L-Serine) 700 M^-1 s^-1
Homo sapiens: serine racemase (EC 5.1.1.18), SRR (Q9GZT4). Source: The structure of mammalian serine racemase: evidence for conformational changes upon inhibitor binding (PMID 20106978).
  forward direction; activated by ATP, Mg2+; cofactor Pyridoxal phosphate
  forward direction; activated by Mg2+, ATP; cofactor Pyridoxal phosphate; rate law Michaelis-Menten; recombinant; pH 9, 37 °C; concentration(ATP) 0.001 M, concentration(Mg2+) 0.001 M, concentration(unknown compound) 1e-07 M, Km(L-Serine) 0.0065 M, concentration(Pyridoxal phosphate) 1e-05 M
  forward direction; activated by ATP, Mg2+; inhibited by Malonate; cofactor Pyridoxal phosphate
  forward direction; activated by Mg2+, ATP; inhibited by Malonate; cofactor Pyridoxal phosphate; rate law Competitive inhibition; recombinant; pH 9, 37 °C; concentration(unknown compound) 1e-07 M, concentration(Mg2+) 0.001 M, concentration(ATP) 0.001 M, Ki(Malonate) 5.9e-05 M, concentration(Pyridoxal phosphate) 1e-05 M, concentration(L-Serine) 0.005 M
Pyrococcus horikoshii: serine racemase (EC 5.1.1.18), PH0782 (O58478). Source: A Novel PLP-Dependent Alanine/Serine Racemase From the Hyperthermophilic Archaeon Pyrococcus horikoshii OT-3 (PMID 30038603).
  forward direction; cofactor Pyridoxal phosphate; recombinant; 80 °C; kcat/Km(L-Serine) 5870 ± 440 M^-1 s^-1, concentration(Pyridoxal phosphate) 4e-05 M, concentration(L-Serine) 0.001 to 0.02 M, concentration(unknown compound) 0.01 mg/ml, Km(L-Serine) 0.0045 ± 0.00032 M, Vmax 0.0005233 ± 1.333e-05 mol s^-1 g^-1
  reverse direction; cofactor Pyridoxal phosphate; recombinant; 80 °C; Km(D-Serine) 0.0059 ± 0.0004 M, kcat/Km(D-Serine) 5880 ± 430 M^-1 s^-1, concentration(Pyridoxal phosphate) 4e-05 M, Vmax 0.0006867 ± 1.833e-05 mol s^-1 g^-1, concentration(D-Serine) 0.001 to 0.02 M, concentration(unknown compound) 0.01 mg/ml
Rattus norvegicus: serine racemase (EC 5.1.1.18), Srr (Q76EQ0). Source: The structure of mammalian serine racemase: evidence for conformational changes upon inhibitor binding (PMID 20106978).
  forward direction; activated by Mg2+, ATP; cofactor Pyridoxal phosphate; concentration(Mg2+) 0.001 M, concentration(ATP) 0.001 M, concentration(Pyridoxal phosphate) 0.001599 M, Km(L-Serine) 0.0045 M, concentration(Enzyme) 1e-07 M
  forward direction; activated by Mg2+, ATP; cofactor Pyridoxal phosphate; rate law Michaelis-Menten; recombinant; pH 9, 37 °C; concentration(ATP) 0.001 M, Km(L-Serine) 0.0037 M, concentration(Pyridoxal phosphate) 1e-05 M, concentration(unknown compound) 1e-07 M, concentration(Mg2+) 0.001 M
  forward direction; activated by ATP, Mg2+; inhibited by Malonate; cofactor Pyridoxal phosphate; rate law Competitive inhibition; recombinant; pH 9, 37 °C; concentration(Pyridoxal phosphate) 1e-05 M, concentration(L-Serine) 0.005 M, concentration(ATP) 0.001 M, concentration(Mg2+) 0.001 M, Ki(Malonate) 0.000568 M, concentration(unknown compound) 1e-07 M
  forward direction; activated by ATP, Mg2+; inhibited by Malonate; cofactor Pyridoxal phosphate; Ki(Malonate) 0.001599 M, concentration(Pyridoxal phosphate) 1e-05 M, concentration(L-Serine) 0.005 M, concentration(ATP) 0.001 M, concentration(Mg2+) 0.001 M, concentration(Enzyme) 1e-07 M
Streptomyces lavendulae: alanine racemase (EC 5.1.1.1). Source: A novel assay method for an amino acid racemase based on circular dichroism (PMID 15796715).
  reverse direction; pH 9.1, 37 °C; Km(L-Serine) 0.027 ± 0.006 M, Km(D-Serine) 0.01 ± 0.001 M, kcat 13.33 ± 3.333 s^-1, concentration(D-Serine) 0.001 M, concentration(L-Serine) 0.001 M, kcat 5.5 ± 0.5 s^-1

Reaction: L-Serine <-> D-Serine (SABIO-RK)